Cd300c2 (MGI:MGI:2153249)
Organism: Mus musculus
Type: Gene Ontology causal activity model

Annotated activities:
- Cd300c2 acts causally upstream of or within positive regulation of cytokine production [PMID 12874256]
- Cd300c2 has protein binding; input Fcer1g [PMID 12893283]
- Cd300c2 has protein binding; input Tyrobp [PMID 12893283]
- Cd300c2 has protein binding; input Hcst [PMID 12893283]
Other statements:
- Cd300c2 (located in plasma membrane) [PMID 11549249]